# Multifocal fibromuscular dysplasia
KEGG disease H02719
Category: Cardiovascular disease

Multifocal fibromuscular dysplasia (FMDMF) is one form of dysplasia-associated arterial disease characterized histologically by medial fibroplasia, and angiographically by multiple arterial stenoses with intervening mural dilations. A mutation in the COL5A1 gene, encoding collagen type V alpha 1 chain, has been reported in patients with FMDMF.

Genes:
- COL5A1 (collagen type V alpha 1 chain)

Pathways:
- Cytoskeleton in muscle cells (hsa04820)

Networks:
- Cytoskeleton in muscle cells (nt06539)

Classification:
- Human diseases in ICD-11 classification > 11 Diseases of the circulatory system > Diseases of arteries or arterioles > Chronic arterial occlusive disease > BD41  Non-atherosclerotic chronic arterial occlusive disease
- Pathway-based classification of diseases > Cellular process > nt06539  Cytoskeleton in muscle cells

Cross-references:
- ICD-11: BD41.Y
- OMIM: 619329

References:
- Richer J et al. A Novel Recurrent COL5A1 Genetic Variant Is Associated With a Dysplasia-Associated Arterial Disease Exhibiting Dissections and Fibromuscular  Dysplasia. Arterioscler Thromb Vasc Biol 40:2686-2699 (2020) doi:10.1161/ATVBAHA.119.313885
